Pathway figure: Increased Levels of BAFF and APRIL Related to Human Active Pulmonary Tuberculosis
Paper: Increased Levels of BAFF and APRIL Related to Human Active Pulmonary Tuberculosis. Kai Liu, et al. PLoS One. 2012;7(6):e38429. PMC3373577, F4
Text mining of the figure suggests these Homo sapiens genes: REL, CRP, IFNG, XPO1, TRAF3, TNFRSF11B, BCL6, TNFRSF14, CD40, MAPK8, RELA, FURIN, CASP3, HNF4A, NFKB2, TFG, SDC4, NFKBIA, FAS, CD40LG, TP53, RTN4R, TNFRSF1A, FCER1G, MYC, TNFRSF13C, GPC1, TNF, IL10
Text mining of the figure suggests these Mus musculus genes: Rel, Crp, Ifng, Xpo1, Traf3, Tnfrsf11b, Bcl6, Tnfrsf14, Cd40, Mapk8, Rela, Furin, Casp3, Hnf4a, Nfkb2, Tfg, Sdc4, Nfkbia, Fas, Cd40lg, Rtn4r, Tnfrsf1a, Fcer1g, Myc, Tnfrsf13c, Gpc1, Tnf, Il10

Caption: Ingenuity Pathway Analysis (IPA) was used to identify the forty-five BAFF- and/or APRIL-related genes represented on the microarray. BAFF and APRIL (yellow marked genes) were found to interact with many genes that are involved in regulating apoptosis, transcription, the immune response and signal transduction. Among these genes, the T helper 1 (Th1)-related genes, such as IFN-γ, IL-2, IL-27 and TNF (namely, TNF-α), were identified to interact with BAFF and/or APRIL. These genes are presented by their common abbreviated names. According to their direct (solid lines) or indirect (dashed lines) action, these genes can establish contacts with BAFF and/or APRIL. Lines ending in black arrows indicate an activation pathway, and those ending in white arrows represent a translocation process. Lines joining two genes indicate binding.
